A drug

Properties:
- Formula: C6536H9978N1714O2034S44
- Exact mass: 146429.7745
- Mol weight: 146520.2839
- Type: Peptide Monoclonal antibody
- Sequence: (Heavy chain) EVQLVESGGG LVQPGGSLRL SCAASGYDFT HYGMNWVRQA PGKGLEWVGW INTYTGEPTY AADFKRRFTF SLDTSKSTAY LQMNSLRAED TAVYYCAKYP YYYGTSHWYF DVWGQGTLVT VSSASTKGPS VFPLAPSSKS TSGGTAALGC LVKDYFPEPV TVSWNSGALT SGVHTFPAVL QSSGLYSLSS VVTVPSSSLG TQTYICNVNH KPSNTKVDKK VEPKSCDKTH TCPPCPAPEA AGAPSVFLFP PKPKDTLMIS RTPEVTCVVV DVSHEDPEVK FNWYVDGVEV HNAKTKPREE QYNSTYRVVS VLTVLHQDWL NGKEYKCKVS NKALPAPIEK TISKAKGQPR EPQVYTLPPS REEMTKNQVS LTCLVKGFYP SDIAVEWESN GQPENNYKTT PPVLDSDGSF FLYSKLTVDK SRWQQGNVFS CSVMHEALHN HYTQKSLSCS PGK (Light chain) DIQLTQSPSS LSASVGDRVT ITCSASQDIS NYLNWYQQKP GKAPKVLIYF TSSLHSGVPS RFSGSGSGTD FTLTISSLQP EDFATYYCQQ YSTVPWTFGQ GTKVEIKRTV AAPSVFIFPP SDEQLKSGTA SVVCLLNNFY PREAKVQWKV DNALQSGNSQ ESVTEQDSKD STYSLSSTLT LSKADYEKHK VYACEVTHQG LSSPVTKSFN RGEC (Disulfide birdge: H22-H96, H150-H206, H226-L214, H232-H'232, H235-H'235, H267-H327, H373-H431, H'22-H'96, H'150-H'206, H'226-L'214, H'267-H'327, H'373-H'431, L23-L88, L134-L194, L'23-L'88, L'134-L'194)

Efficacy:
- Angiogenesis inhibitor, Anti-VEGF antibody

Targets:
- VEGFA

Pathways of the targets:
- VEGF signaling pathway (hsa04370)

The drug described above: Tarcocimab (INN)
KEGG drug D12507

Classification:
- Target-based classification of drugs > Cytokines and receptors > Cytokines > Growth factors (RTK-binding) > VEGFA

Comment:
- Treatment of vascular diseases, especially macular degeneration and diabetic retinopathy

Cross-references:
- CAS: 2408661-40-3
